Correction: Comparative Analysis on the Key Enzymes of the Glycerol Cycle Metabolic Pathway in Dunaliella salina under Osmotic Stresses
Correction: Comparative Analysis on the Key Enzymes of the Glycerol Cycle Metabolic Pathway in Dunaliella salina under Osmotic Stresses. Hui Chen, et al. PLoS One. 2012;7(9):10.1371/annotation/4e0ada11-9c9b-44d7-9fd0-cfe5b45c42b1. PMC3462216, F1
